Reaction: H2O + Arg-Pro-Pro-Gly-Npa-Ala-Pro-Phe-Arg <-> Arg-Pro-Pro-Gly-Npa + Ala-Pro-Phe-Arg (SABIO-RK)
MetaNetX Reaction: MNXR172351

Mus musculus: meprin A (EC 3.4.24.18).
  H2O + Arg-Pro-Pro-Gly-Npa-Ala-Pro-Phe-Arg => Arg-Pro-Pro-Gly-Npa + Ala-Pro-Phe-Arg; rate law Michaelis-Menten; pH 8.7; kcat/Km(Arg-Pro-Pro-Gly-Npa-Ala-Pro-Phe-Arg) 1.56e+05 M^-1 s^-1, kcat 51.5 s^-1, concentration(unknown compound) 1.6e-08 M, Km(Arg-Pro-Pro-Gly-Npa-Ala-Pro-Phe-Arg) 0.000331 M
Also curated for: Mus musculus EC 3.4.24.18 meprin A (PMID 1883833).